Organism: Listeria monocytogenes serovar 1/2a (strain ATCC BAA-679 / EGD-e)

Sub-pathway: heme O from protoheme
Step 1 of 1: Protoheme IX farnesyltransferase, gene ctaB (lmo2057), UniProt Q8Y5K3, EC 2.5.1.141
  heme b + (2E,6E)-farnesyl diphosphate + H2O = Fe(II)-heme o + diphosphate [RHEA:28070]
  Location: Cell membrane; Multi-pass membrane protein
  Evidence for the pathway: by sequence model

Pathway: heme O biosynthesis (porphyrin-containing compound metabolism) in Listeria monocytogenes serovar 1/2a (strain ATCC BAA-679 / EGD-e).
